MNXR198786: S-adenosyl-L-methionine:8-amino-8-demethylriboflavin N,N-dimethyltransferase

Reaction: 2 S-adenosyl-L-homocysteine (MNXM1102167) + roseoflavin (MNXM12900) + 3 H(+) (MNXM1) = 2 S-adenosyl-L-methionine (MNXM1363767) + 8-amino-8-demethylriboflavin (MNXM1364348)
Mass and charge balanced.
EC numbers: 2.1.1.343 (8-amino-8-demethylriboflavin N,N-dimethyltransferase)

The same reaction in each source database:
- KEGG R11778 (S-adenosyl-L-methionine:8-amino-8-demethylriboflavin N,N-dimethyltransferase): 2 S-Adenosyl-L-methionine + 8-Amino-8-demethylriboflavin <=> 2 S-Adenosyl-L-homocysteine + Roseoflavin
- ModelSEED rxn43020: 2 S-Adenosyl-L-methionine + 8-amino-8-demethylriboflavin = 2 S-Adenosyl-homocysteine + 2 H+ + 8-demethyl-8-(dimethylamino)riboflavin
